Tbc1d13 (MGI:MGI:2385326)
GO-CAM causal activity model. Organism: Mus musculus.

Annotated activities:
- Tbc1d13 has protein binding; input Ppp1ca [physical interaction: PMID 14640981]